Pathway: methanogenesis from acetate
Organism: Methanosarcina mazei (strain ATCC BAA-159 / DSM 3647 / Goe1 / Go1 / JCM 11833 / OCM 88) (Methanosarcina frisia)

Class: One-carbon metabolism

Member: Acetyl-CoA decarbonylase/synthase complex subunit alpha 1, gene cdhA1 (MM_2089), UniProt Q49161, EC 1.2.7.4
  CO + 2 oxidized [2Fe-2S]-[ferredoxin] + H2O = 2 reduced [2Fe-2S]-[ferredoxin] + CO2 + 2 H(+) [RHEA:21040]
  Cofactors: [4Fe-4S] cluster, [Ni-4Fe-4S] cluster
  Evidence for the pathway: by sequence model
Member: Acetyl-CoA decarbonylase/synthase complex subunit alpha 2, gene cdhA2 (MM_0684), UniProt Q49163, EC 1.2.7.4
  CO + 2 oxidized [2Fe-2S]-[ferredoxin] + H2O = 2 reduced [2Fe-2S]-[ferredoxin] + CO2 + 2 H(+) [RHEA:21040]
  Cofactors: [4Fe-4S] cluster, [Ni-4Fe-4S] cluster
  Evidence for the pathway: by sequence model
Member: Acetyl-CoA decarbonylase/synthase complex subunit epsilon 1, gene cdhB1 (MM_2088), UniProt Q49162
  Function: Part of a complex that catalyzes the reversible cleavage of acetyl-CoA, allowing growth on acetate as sole source of carbon and energy. The alpha-epsilon subcomponent functions as a carbon monoxide dehydrogenase. The precise role of the epsilon subunit is unclear; it may have a stabilizing role within the alpha(2)epsilon(2) component and/or be involved in electron transfer to FAD during a potential FAD-mediated CO oxidation.
  Evidence for the pathway: by sequence model
Member: Acetyl-CoA decarbonylase/synthase complex subunit epsilon 2, gene cdhB2 (MM_0685), UniProt Q49164
  Function: Part of a complex that catalyzes the reversible cleavage of acetyl-CoA, allowing growth on acetate as sole source of carbon and energy. The alpha-epsilon subcomponent functions as a carbon monoxide dehydrogenase. The precise role of the epsilon subunit is unclear; it may have a stabilizing role within the alpha(2)epsilon(2) component and/or be involved in electron transfer to FAD during a potential FAD-mediated CO oxidation.
  Evidence for the pathway: by sequence model
Member: Acetyl-CoA decarbonylase/synthase complex subunit beta 1, gene cdhC1 (MM_0686), UniProt Q8PZ11, EC 2.3.1.169
  Co(I)-[corrinoid Fe-S protein] + acetyl-CoA + H(+) = methyl-Co(III)-[corrinoid Fe-S protein] + CO + CoA [RHEA:45212]
  Cofactors: [Ni-Fe-S] cluster
Member: Acetyl-CoA decarbonylase/synthase complex subunit beta 2, gene cdhC2 (MM_2087), UniProt Q8PV85, EC 2.3.1.169
  Co(I)-[corrinoid Fe-S protein] + acetyl-CoA + H(+) = methyl-Co(III)-[corrinoid Fe-S protein] + CO + CoA [RHEA:45212]
  Cofactors: [Ni-Fe-S] cluster
Member: Acetyl-CoA decarbonylase/synthase complex subunit delta, gene cdhD1 (MM_0688), UniProt Q8PRQ5
  Function: Part of a complex that catalyzes the reversible cleavage of acetyl-CoA, allowing growth on acetate as sole source of carbon and energy. Probably maintains the overall quaternary structure of the ACDS complex.
  Evidence for the pathway: by sequence model
Member: Acetyl-CoA decarbonylase/synthase complex subunit gamma 1, gene cdhE1 (MM_0689), UniProt Q8PZ09, EC 2.1.1.245
  5,6,7,8-tetrahydrosarcinapterin + methyl-Co(III)-[corrinoid Fe-S protein] = 5-methyltetrahydrosarcinapterin + Co(I)-[corrinoid Fe-S protein] + H(+) [RHEA:45196]
  Cofactors: corrinoid, [4Fe-4S] cluster
  Function: Part of a complex that catalyzes the reversible cleavage of acetyl-CoA, allowing growth on acetate as sole source of carbon and energy.
  Evidence for the pathway: by sequence model
Member: Acetyl-CoA decarbonylase/synthase complex subunit gamma 2, gene cdhE2 (MM_2084), UniProt Q8PV87, EC 2.1.1.245
  5,6,7,8-tetrahydrosarcinapterin + methyl-Co(III)-[corrinoid Fe-S protein] = 5-methyltetrahydrosarcinapterin + Co(I)-[corrinoid Fe-S protein] + H(+) [RHEA:45196]
  Cofactors: corrinoid, [4Fe-4S] cluster
  Function: Part of a complex that catalyzes the reversible cleavage of acetyl-CoA, allowing growth on acetate as sole source of carbon and energy.
  Evidence for the pathway: by sequence model
